EC 1.11.1.16: versatile peroxidase (BRENDA) (part 3 of 5)

Morales, M.; Mate, M.J.; Romero, A.; Martinez, M.J.; Martinez, A.T.; Ruiz-Duenas, F.J. Two oxidation sites for low redox potential substrates: a directed mutagenesis, kinetic, and crystallographic study on Pleurotus eryngii versatile peroxidase (2012), J. Biol. Chem., 287, 41053-41067.
Organisms: Pleurotus eryngii
KM: 0.461 mM for 2,2'-azino-bis(3-ethylbenzothiazoline-6-sulfonic acid) (mutant P141G, low efficiency site, pH 3.5, 25°C); 0.618 mM for 4-hydroquinone (mutant E140G/K176G, low efficiency site, pH 3.5, 25°C); 0.716 mM for 4-hydroquinone (wild-type, low efficiency site, pH 3.5, 25°C); 0.828 mM for 2,2'-azino-bis(3-ethylbenzothiazoline-6-sulfonic acid) (mutant F142G, low efficiency site, pH 3.5, 25°C); 0.836 mM for 4-hydroquinone (mutant E140G, low efficiency site, pH 3.5, 25°C); 0.884 mM for 4-hydroquinone (mutant E140G/W164S/K176G, low efficiency site, pH 3.5, 25°C); 1 mM for 2,2'-azino-bis(3-ethylbenzothiazoline-6-sulfonic acid) (mutant W164S, low efficiency site, pH 3.5, 25°C); 1.02 mM for 4-hydroquinone (mutant K215Q, low efficiency site, pH 3.5, 25°C); 1.026 mM for 4-hydroquinone (mutant P76G, low efficiency site, pH 3.5, 25°C); 1.05 mM for 4-hydroquinone (mutant K176G, low efficiency site, pH 3.5, 25°C); 1.09 mM for 2,2'-azino-bis(3-ethylbenzothiazoline-6-sulfonic acid) (wild-type, low efficiency site, pH 3.5, 25°C); 1.112 mM for 4-hydroquinone (mutant K215G, low efficiency site, pH 3.5, 25°C); 1.114 mM for 4-hydroquinone (mutant P141G, low efficiency site, pH 3.5, 25°C); 1.18 mM for 4-hydroquinone (mutant E140G/P141G, low efficiency site, pH 3.5, 25°C); 1.66 mM for 2,2'-azino-bis(3-ethylbenzothiazoline-6-sulfonic acid) (mutant K215Q, low efficiency site, pH 3.5, 25°C); 1.86 mM for catechol (mutant K176D, pH 3.5, 25°C); 1.97 mM for guaiacol (mutant E140G, pH 3.5, 25°C); 2.23 mM for 2,2'-azino-bis(3-ethylbenzothiazoline-6-sulfonic acid) (mutant K176D, low efficiency site, pH 3.5, 25°C); 2.24 mM for 4-hydroquinone (mutant W164S, low efficiency site, pH 3.5, 25°C); 2.38 mM for 2,6-dimethoxyphenol (mutant E140G/P141G/K176G, low efficiency site, pH 3.5, 25°C); 2.56 mM for 2,6-dimethoxyphenol (mutant K215Q, low efficiency site, pH 3.5, 25°C); 2.63 mM for catechol (mutant E140G/K176G, pH 3.5, 25°C); 2.73 mM for guaiacol (mutant E140G/K176G, pH 3.5, 25°C); 2.86 mM for 2,2'-azino-bis(3-ethylbenzothiazoline-6-sulfonic acid) (mutant P76G, low efficiency site, pH 3.5, 25°C); 2.97 mM for 2,6-dimethoxyphenol (mutant E140G/K176G, low efficiency site, pH 3.5, 25°C); 3.33 mM for 2,6-dimethoxyphenol (mutant E140G/W164S/K176G, low efficiency site, pH 3.5, 25°C); 3.68 mM for catechol (mutant K176G, pH 3.5, 25°C); 4.04 mM for catechol (mutant K215Q, pH 3.5, 25°C); 4.26 mM for catechol (mutant E140G, pH 3.5, 25°C); 4.26 mM for catechol (mutant K215G, pH 3.5, 25°C); 4.72 mM for catechol (mutant E140G/P141G/K176G, pH 3.5, 25°C); 4.79 mM for catechol (mutant P76G, pH 3.5, 25°C); 5.04 mM for catechol (wild-type, pH 3.5, 25°C); 5.1 mM for guaiacol (mutant E140G/P141G, pH 3.5, 25°C); 5.11 mM for catechol (mutant P141G, pH 3.5, 25°C); 5.15 mM for catechol (mutant F142G, pH 3.5, 25°C); 5.85 mM for guaiacol (mutant E140G/W164S/K176G, pH 3.5, 25°C); 6.9 mM for guaiacol (mutant P141G, pH 3.5, 25°C); 7.27 mM for guaiacol (mutant K176D, pH 3.5, 25°C); 7.76 mM for catechol (mutant W164S, pH 3.5, 25°C); 10.3 mM for guaiacol (mutant K215G, pH 3.5, 25°C); 10.5 mM for catechol (mutant E140G/P141G, pH 3.5, 25°C); 10.5 mM for 2,6-dimethoxyphenol (wild-type, low efficiency site, pH 3.5, 25°C); 10.8 mM for guaiacol (mutant F142G, pH 3.5, 25°C); 11.1 mM for guaiacol (wild-type, pH 3.5, 25°C); 11.6 mM for guaiacol (mutant K215Q, pH 3.5, 25°C); 14.2 mM for guaiacol (mutant E140G/P141G/K176G, pH 3.5, 25°C); 16 mM for 2,6-dimethoxyphenol (mutant E140G/P141G, low efficiency site, pH 3.5, 25°C); 16.2 mM for guaiacol (mutant K176G, pH 3.5, 25°C); 16.3 mM for guaiacol (mutant P76G, pH 3.5, 25°C); 36.2 mM for 2,6-dimethoxyphenol (mutant K176G, low efficiency site, pH 3.5, 25°C); 37.4 mM for 2,6-dimethoxyphenol (mutant E140G, low efficiency site, pH 3.5, 25°C); 37.6 mM for 2,6-dimethoxyphenol (mutant W164S, low efficiency site, pH 3.5, 25°C); 39.8 mM for guaiacol (mutant W164S, pH 3.5, 25°C); 76 mM for 2,6-dimethoxyphenol (mutant P141G, low efficiency site, pH 3.5, 25°C)
kcat: 4.6 s-1 for 2,6-dimethoxyphenol (mutant E140G/P141G, high efficiency site, pH 3.5, 25°C); 4.8 s-1 for 2,6-dimethoxyphenol (mutant P141G, high efficiency site, pH 3.5, 25°C); 5.6 s-1 for 2,6-dimethoxyphenol (wild-type, high efficiency site, pH 3.5, 25°C); 6.2 s-1 for 2,6-dimethoxyphenol (mutant P76G, high efficiency site, pH 3.5, 25°C); 6.6 s-1 for 2,2'-azino-bis(3-ethylbenzothiazoline-6-sulfonic acid) (mutant P76G, high efficiency site, pH 3.5, 25°C); 7.2 s-1 for 4-hydroquinone (mutant K215G, high efficiency site, pH 3.5, 25°C); 7.6 s-1 for 2,6-dimethoxyphenol (mutant K215Q, high efficiency site, pH 3.5, 25°C); 7.9 s-1 for 2,2'-azino-bis(3-ethylbenzothiazoline-6-sulfonic acid) (mutant K215Q, high efficiency site, pH 3.5, 25°C); 8 s-1 for 4-hydroquinone (mutant K176D, high efficiency site, pH 3.5, 25°C); 8 s-1 for 4-hydroquinone (mutant P76G, high efficiency site, pH 3.5, 25°C); 8 s-1 for catechol (mutant W164S, pH 3.5, 25°C); 8.1 s-1 for 2,2'-azino-bis(3-ethylbenzothiazoline-6-sulfonic acid) (wild-type, high efficiency site, pH 3.5, 25°C); 9.3 s-1 for 2,6-dimethoxyphenol (mutant K176G, high efficiency site, pH 3.5, 25°C); 9.3 s-1 for guaiacol (mutant P141G, pH 3.5, 25°C); 9.5 s-1 for 2,6-dimethoxyphenol (mutant K215G, high efficiency site, pH 3.5, 25°C); 9.71 s-1 for 4-hydroquinone (mutant F142G, high efficiency site, pH 3.5, 25°C); 9.8 s-1 for 2,6-dimethoxyphenol (mutant F142G, high efficiency site, pH 3.5, 25°C); 10 s-1 for 2,6-dimethoxyphenol (mutant E140G, high efficiency site, pH 3.5, 25°C); 10.3 s-1 for 4-hydroquinone (wild-type, high efficiency site, pH 3.5, 25°C); 10.6 s-1 for 2,6-dimethoxyphenol (mutant K176D, high efficiency site, pH 3.5, 25°C); 10.9 s-1 for 2,2'-azino-bis(3-ethylbenzothiazoline-6-sulfonic acid) (mutant F142G, high efficiency site, pH 3.5, 25°C); 11.4 s-1 for 4-hydroquinone (mutant K215Q, high efficiency site, pH 3.5, 25°C); 11.6 s-1 for 4-hydroquinone (mutant K176G, high efficiency site, pH 3.5, 25°C); 12.6 s-1 for 2,2'-azino-bis(3-ethylbenzothiazoline-6-sulfonic acid) (mutant E140G, high efficiency site, pH 3.5, 25°C); 13.2 s-1 for 2,2'-azino-bis(3-ethylbenzothiazoline-6-sulfonic acid) (mutant K176G, high efficiency site, pH 3.5, 25°C); 13.8 s-1 for 2,2'-azino-bis(3-ethylbenzothiazoline-6-sulfonic acid) (mutant K176D, high efficiency site, pH 3.5, 25°C); 13.8 s-1 for 2,2'-azino-bis(3-ethylbenzothiazoline-6-sulfonic acid) (mutant K215G, high efficiency site, pH 3.5, 25°C); 14.6 s-1 for 4-hydroquinone (mutant E140G/P141G, high efficiency site, pH 3.5, 25°C); 15.6 s-1 for 4-hydroquinone (mutant P141G, high efficiency site, pH 3.5, 25°C); 16.1 s-1 for 2,2'-azino-bis(3-ethylbenzothiazoline-6-sulfonic acid) (mutant P141G, high efficiency site, pH 3.5, 25°C); 16.2 s-1 for 4-hydroquinone (mutant E140G, high efficiency site, pH 3.5, 25°C); 16.2 s-1 for guaiacol (mutant K215G, pH 3.5, 25°C); 17.3 s-1 for 2,6-dimethoxyphenol (mutant E140G/K176G, high efficiency site, pH 3.5, 25°C); 17.5 s-1 for guaiacol (mutant F142G, pH 3.5, 25°C); 19.2 s-1 for 2,2'-azino-bis(3-ethylbenzothiazoline-6-sulfonic acid) (mutant E140G/P141G, high efficiency site, pH 3.5, 25°C); 19.2 s-1 for 4-hydroquinone (mutant F142G, low efficiency site, pH 3.5, 25°C); 20 s-1 for 4-hydroquinone (mutant E140G/K176G, high efficiency site, pH 3.5, 25°C); 20 s-1 for 4-hydroquinone (mutant W164S, low efficiency site, pH 3.5, 25°C); 20.4 s-1 for 2,6-dimethoxyphenol (mutant E140G/P141G/K176G, high efficiency site, pH 3.5, 25°C); 20.4 s-1 for 4-hydroquinone (mutant E140G/P141G/K176G, high efficiency site, pH 3.5, 25°C); 22.7 s-1 for guaiacol (wild-type, pH 3.5, 25°C); 23.8 s-1 for guaiacol (mutant K215Q, pH 3.5, 25°C); 25.2 s-1 for 4-hydroquinone (mutant K176D, low efficiency site, pH 3.5, 25°C); 25.8 s-1 for 4-hydroquinone (mutant K215G, low efficiency site, pH 3.5, 25°C); 26.2 s-1 for guaiacol (mutant P76G, pH 3.5, 25°C); 29.8 s-1 for guaiacol (mutant K176D, pH 3.5, 25°C); 29.8 s-1 for 2,6-dimethoxyphenol (wild-type, low efficiency site, pH 3.5, 25°C)
kcat: 29.9 s-1 for 4-hydroquinone (mutant P76G, low efficiency site, pH 3.5, 25°C); 30.6 s-1 for guaiacol (mutant W164S, pH 3.5, 25°C); 33.3 s-1 for guaiacol (mutant K176G, pH 3.5, 25°C); 34.8 s-1 for guaiacol (mutant E140G, pH 3.5, 25°C); 35.1 s-1 for 4-hydroquinone (wild-type, low efficiency site, pH 3.5, 25°C); 35.2 s-1 for 4-hydroquinone (mutant K215Q, low efficiency site, pH 3.5, 25°C); 47.6 s-1 for 2,6-dimethoxyphenol (mutant W164S, low efficiency site, pH 3.5, 25°C); 50.2 s-1 for 2,6-dimethoxyphenol (mutant E140G/W164S/K176G, low efficiency site, pH 3.5, 25°C); 56.6 s-1 for 2,6-dimethoxyphenol (mutant E140G/P141G/K176G, low efficiency site, pH 3.5, 25°C); 61 s-1 for 2,6-dimethoxyphenol (mutant E140G/P141G, low efficiency site, pH 3.5, 25°C); 65.5 s-1 for 4-hydroquinone (mutant E140G/P141G, low efficiency site, pH 3.5, 25°C); 67 s-1 for 2,6-dimethoxyphenol (mutant E140G/K176G, low efficiency site, pH 3.5, 25°C); 70.6 s-1 for 4-hydroquinone (mutant K176G, low efficiency site, pH 3.5, 25°C); 72.9 s-1 for 4-hydroquinone (mutant E140G, low efficiency site, pH 3.5, 25°C); 74.5 s-1 for 2,6-dimethoxyphenol (mutant K215Q, low efficiency site, pH 3.5, 25°C); 75 s-1 for catechol (mutant F142G, pH 3.5, 25°C); 78 s-1 for catechol (mutant P141G, pH 3.5, 25°C); 80 s-1 for catechol (mutant K176G, pH 3.5, 25°C); 81 s-1 for catechol (mutant K215Q, pH 3.5, 25°C); 82.1 s-1 for 4-hydroquinone (mutant E140G/K176G, low efficiency site, pH 3.5, 25°C); 82.2 s-1 for 4-hydroquinone (mutant E140G/P141G/K176G, low efficiency site, pH 3.5, 25°C); 85 s-1 for catechol (mutant K215G, pH 3.5, 25°C); 85.6 s-1 for 4-hydroquinone (mutant E140G/W164S/K176G, low efficiency site, pH 3.5, 25°C); 93 s-1 for 2,2'-azino-bis(3-ethylbenzothiazoline-6-sulfonic acid) (mutant P141G, low efficiency site, pH 3.5, 25°C); 94 s-1 for catechol (mutant K176D, pH 3.5, 25°C); 99 s-1 for catechol (mutant P76G, pH 3.5, 25°C); 105.6 s-1 for catechol (mutant E140G/P141G, pH 3.5, 25°C); 105.6 s-1 for guaiacol (mutant E140G/P141G, pH 3.5, 25°C); 108 s-1 for 4-hydroquinone (mutant P141G, low efficiency site, pH 3.5, 25°C); 135.7 s-1 for catechol (mutant E140G/P141G/K176G, pH 3.5, 25°C); 135.7 s-1 for guaiacol (mutant E140G/P141G/K176G, pH 3.5, 25°C); 141 s-1 for 2,6-dimethoxyphenol (mutant P141G, low efficiency site, pH 3.5, 25°C); 146 s-1 for 2,2'-azino-bis(3-ethylbenzothiazoline-6-sulfonic acid) (mutant P76G, low efficiency site, pH 3.5, 25°C); 154 s-1 for 2,2'-azino-bis(3-ethylbenzothiazoline-6-sulfonic acid) (mutant F142G, low efficiency site, pH 3.5, 25°C); 162 s-1 for 2,2'-azino-bis(3-ethylbenzothiazoline-6-sulfonic acid) (mutant E140G/P141G, low efficiency site, pH 3.5, 25°C); 164 s-1 for catechol (mutant E140G, pH 3.5, 25°C); 164.8 s-1 for catechol (mutant E140G/W164S/K176G, pH 3.5, 25°C); 164.8 s-1 for guaiacol (mutant E140G/W164S/K176G, pH 3.5, 25°C); 165 s-1 for 2,2'-azino-bis(3-ethylbenzothiazoline-6-sulfonic acid) (mutant K215Q, low efficiency site, pH 3.5, 25°C); 185 s-1 for catechol (wild-type, pH 3.5, 25°C); 185.6 s-1 for catechol (mutant E140G/K176G, pH 3.5, 25°C); 185.6 s-1 for guaiacol (mutant E140G/K176G, pH 3.5, 25°C); 186 s-1 for 2,2'-azino-bis(3-ethylbenzothiazoline-6-sulfonic acid) (wild-type, low efficiency site, pH 3.5, 25°C); 204 s-1 for 2,2'-azino-bis(3-ethylbenzothiazoline-6-sulfonic acid) (mutant K215G, low efficiency site, pH 3.5, 25°C); 205 s-1 for 2,2'-azino-bis(3-ethylbenzothiazoline-6-sulfonic acid) (mutant W164S, low efficiency site, pH 3.5, 25°C); 216 s-1 for 2,2'-azino-bis(3-ethylbenzothiazoline-6-sulfonic acid) (mutant E140G, low efficiency site, pH 3.5, 25°C); 223 s-1 for 2,2'-azino-bis(3-ethylbenzothiazoline-6-sulfonic acid) (mutant K176D, low efficiency site, pH 3.5, 25°C); 227 s-1 for 2,2'-azino-bis(3-ethylbenzothiazoline-6-sulfonic acid) (mutant E140G/W164S/K176G, low efficiency site, pH 3.5, 25°C); 231.6 s-1 for 2,6-dimethoxyphenol (mutant K176G, low efficiency site, pH 3.5, 25°C); 235 s-1 for 2,2'-azino-bis(3-ethylbenzothiazoline-6-sulfonic acid) (mutant E140G/P141G/K176G, low efficiency site, pH 3.5, 25°C)
kcat: 259 s-1 for 2,2'-azino-bis(3-ethylbenzothiazoline-6-sulfonic acid) (mutant K176G, low efficiency site, pH 3.5, 25°C); 293 s-1 for 2,6-dimethoxyphenol (mutant E140G, low efficiency site, pH 3.5, 25°C); 326 s-1 for 2,2'-azino-bis(3-ethylbenzothiazoline-6-sulfonic acid) (mutant E140G/K176G, low efficiency site, pH 3.5, 25°C)
kcat/KM: 0.6 mM-1 s-1 for guaiacol (mutant E140G/P141G, pH 3.5, 25°C); 0.7 mM-1 s-1 for guaiacol (mutant W164S, pH 3.5, 25°C); 1 mM-1 s-1 for 2,2'-azino-bis(3-ethylbenzothiazoline-6-sulfonic acid) (mutant K215Q, high efficiency site, pH 3.5, 25°C); 1 mM-1 s-1 for catechol (mutant W164S, pH 3.5, 25°C); 1.3 mM-1 s-1 for guaiacol (mutant P141G, pH 3.5, 25°C); 1.3 mM-1 s-1 for 2,6-dimethoxyphenol (mutant W164S, low efficiency site, pH 3.5, 25°C); 1.4 mM-1 s-1 for guaiacol (mutant E140G/P141G/K176G, pH 3.5, 25°C); 1.6 mM-1 s-1 for guaiacol (mutant F142G, pH 3.5, 25°C); 1.6 mM-1 s-1 for guaiacol (mutant K215G, pH 3.5, 25°C); 1.6 mM-1 s-1 for guaiacol (mutant P76G, pH 3.5, 25°C); 1.9 mM-1 s-1 for 2,6-dimethoxyphenol (mutant P141G, low efficiency site, pH 3.5, 25°C); 2 mM-1 s-1 for guaiacol (mutant K176G, pH 3.5, 25°C); 2 mM-1 s-1 for guaiacol (mutant K215Q, pH 3.5, 25°C); 2 mM-1 s-1 for guaiacol (wild-type, pH 3.5, 25°C); 2.45 mM-1 s-1 for 2,2'-azino-bis(3-ethylbenzothiazoline-6-sulfonic acid) (mutant K176G, high efficiency site, pH 3.5, 25°C); 2.53 mM-1 s-1 for 2,2'-azino-bis(3-ethylbenzothiazoline-6-sulfonic acid) (mutant E140G/P141G, high efficiency site, pH 3.5, 25°C); 2.6 mM-1 s-1 for 2,2'-azino-bis(3-ethylbenzothiazoline-6-sulfonic acid) (mutant K215G, high efficiency site, pH 3.5, 25°C); 2.8 mM-1 s-1 for 2,6-dimethoxyphenol (wild-type, low efficiency site, pH 3.5, 25°C); 2.9 mM-1 s-1 for 2,6-dimethoxyphenol (mutant K215Q, low efficiency site, pH 3.5, 25°C); 3.48 mM-1 s-1 for 2,2'-azino-bis(3-ethylbenzothiazoline-6-sulfonic acid) (mutant K176D, high efficiency site, pH 3.5, 25°C); 3.8 mM-1 s-1 for 2,6-dimethoxyphenol (mutant E140G/P141G, low efficiency site, pH 3.5, 25°C); 4.2 mM-1 s-1 for guaiacol (mutant K176D, pH 3.5, 25°C); 6.4 mM-1 s-1 for 2,6-dimethoxyphenol (mutant K176G, low efficiency site, pH 3.5, 25°C); 7.8 mM-1 s-1 for 2,6-dimethoxyphenol (mutant E140G, low efficiency site, pH 3.5, 25°C); 8.9 mM-1 s-1 for 4-hydroquinone (mutant W164S, low efficiency site, pH 3.5, 25°C); 9.3 mM-1 s-1 for guaiacol (mutant E140G/W164S/K176G, pH 3.5, 25°C); 10.1 mM-1 s-1 for catechol (mutant E140G/P141G, pH 3.5, 25°C); 14.5 mM-1 s-1 for catechol (mutant F142G, pH 3.5, 25°C); 15 mM-1 s-1 for catechol (mutant P141G, pH 3.5, 25°C); 15.1 mM-1 s-1 for 2,6-dimethoxyphenol (mutant E140G/W164S/K176G, low efficiency site, pH 3.5, 25°C); 17.1 mM-1 s-1 for guaiacol (mutant E140G/K176G, pH 3.5, 25°C); 17.6 mM-1 s-1 for guaiacol (mutant E140G, pH 3.5, 25°C); 19.9 mM-1 s-1 for catechol (mutant K215G, pH 3.5, 25°C); 20.1 mM-1 s-1 for catechol (mutant K215Q, pH 3.5, 25°C); 20.7 mM-1 s-1 for catechol (mutant P76G, pH 3.5, 25°C); 21.6 mM-1 s-1 for catechol (mutant K176G, pH 3.5, 25°C); 22.6 mM-1 s-1 for 2,6-dimethoxyphenol (mutant E140G/K176G, low efficiency site, pH 3.5, 25°C); 23.8 mM-1 s-1 for 2,6-dimethoxyphenol (mutant E140G/P141G/K176G, low efficiency site, pH 3.5, 25°C); 25.3 mM-1 s-1 for 4-hydroquinone (mutant K215G, low efficiency site, pH 3.5, 25°C); 28.8 mM-1 s-1 for catechol (mutant E140G/P141G/K176G, pH 3.5, 25°C); 29.2 mM-1 s-1 for 4-hydroquinone (mutant P76G, low efficiency site, pH 3.5, 25°C); 31 mM-1 s-1 for 2,6-dimethoxyphenol (mutant P141G, high efficiency site, pH 3.5, 25°C); 31.4 mM-1 s-1 for 4-hydroquinone (mutant K215Q, low efficiency site, pH 3.5, 25°C); 36.7 mM-1 s-1 for catechol (wild-type, pH 3.5, 25°C); 38.4 mM-1 s-1 for catechol (mutant E140G, pH 3.5, 25°C); 44.6 mM-1 s-1 for 2,6-dimethoxyphenol (mutant E140G/P141G, high efficiency site, pH 3.5, 25°C); 48.4 mM-1 s-1 for catechol (mutant E140G/W164S/K176G, pH 3.5, 25°C); 49.1 mM-1 s-1 for 4-hydroquinone (wild-type, low efficiency site, pH 3.5, 25°C); 50.6 mM-1 s-1 for 4-hydroquinone (mutant F142G, low efficiency site, pH 3.5, 25°C); 50.9 mM-1 s-1 for catechol (mutant K176D, pH 3.5, 25°C); 51 mM-1 s-1 for 2,2'-azino-bis(3-ethylbenzothiazoline-6-sulfonic acid) (mutant P76G, low efficiency site, pH 3.5, 25°C); 55.6 mM-1 s-1 for 4-hydroquinone (mutant E140G/P141G, low efficiency site, pH 3.5, 25°C)
kcat/KM: 59.9 mM-1 s-1 for 4-hydroquinone (mutant K176D, low efficiency site, pH 3.5, 25°C); 67 mM-1 s-1 for 4-hydroquinone (mutant K176G, low efficiency site, pH 3.5, 25°C); 70.7 mM-1 s-1 for catechol (mutant E140G/K176G, pH 3.5, 25°C); 71 mM-1 s-1 for 2,6-dimethoxyphenol (wild-type, high efficiency site, pH 3.5, 25°C); 87.2 mM-1 s-1 for 4-hydroquinone (mutant E140G, low efficiency site, pH 3.5, 25°C); 91.3 mM-1 s-1 for 2,6-dimethoxyphenol (mutant E140G/K176G, high efficiency site, pH 3.5, 25°C); 93 mM-1 s-1 for 2,6-dimethoxyphenol (mutant K176G, high efficiency site, pH 3.5, 25°C); 96.8 mM-1 s-1 for 4-hydroquinone (mutant E140G/W164S/K176G, low efficiency site, pH 3.5, 25°C); 97 mM-1 s-1 for 2,6-dimethoxyphenol (mutant K215Q, high efficiency site, pH 3.5, 25°C); 97 mM-1 s-1 for 4-hydroquinone (mutant P141G, low efficiency site, pH 3.5, 25°C); 99 mM-1 s-1 for 2,2'-azino-bis(3-ethylbenzothiazoline-6-sulfonic acid) (mutant K215Q, low efficiency site, pH 3.5, 25°C); 100 mM-1 s-1 for 2,2'-azino-bis(3-ethylbenzothiazoline-6-sulfonic acid) (mutant K176D, low efficiency site, pH 3.5, 25°C); 132.8 mM-1 s-1 for 4-hydroquinone (mutant E140G/K176G, low efficiency site, pH 3.5, 25°C); 152 mM-1 s-1 for 2,6-dimethoxyphenol (mutant F142G, high efficiency site, pH 3.5, 25°C); 153 mM-1 s-1 for 2,6-dimethoxyphenol (mutant E140G, high efficiency site, pH 3.5, 25°C); 165 mM-1 s-1 for 2,6-dimethoxyphenol (mutant K215G, high efficiency site, pH 3.5, 25°C); 171 mM-1 s-1 for 2,6-dimethoxyphenol (mutant E140G/P141G/K176G, high efficiency site, pH 3.5, 25°C); 171 mM-1 s-1 for 2,6-dimethoxyphenol (mutant P76G, high efficiency site, pH 3.5, 25°C); 171 mM-1 s-1 for 2,2'-azino-bis(3-ethylbenzothiazoline-6-sulfonic acid) (wild-type, low efficiency site, pH 3.5, 25°C); 185 mM-1 s-1 for 2,2'-azino-bis(3-ethylbenzothiazoline-6-sulfonic acid) (mutant F142G, low efficiency site, pH 3.5, 25°C); 200 mM-1 s-1 for 2,2'-azino-bis(3-ethylbenzothiazoline-6-sulfonic acid) (mutant W164S, low efficiency site, pH 3.5, 25°C); 201 mM-1 s-1 for 2,2'-azino-bis(3-ethylbenzothiazoline-6-sulfonic acid) (mutant P141G, low efficiency site, pH 3.5, 25°C); 203.2 mM-1 s-1 for 4-hydroquinone (mutant E140G/P141G/K176G, low efficiency site, pH 3.5, 25°C); 244 mM-1 s-1 for 2,2'-azino-bis(3-ethylbenzothiazoline-6-sulfonic acid) (mutant K215G, low efficiency site, pH 3.5, 25°C); 283 mM-1 s-1 for 2,6-dimethoxyphenol (mutant K176D, high efficiency site, pH 3.5, 25°C); 368 mM-1 s-1 for 4-hydroquinone (mutant E140G/P141G, high efficiency site, pH 3.5, 25°C); 387 mM-1 s-1 for 4-hydroquinone (mutant P141G, high efficiency site, pH 3.5, 25°C); 565 mM-1 s-1 for 4-hydroquinone (mutant E140G/P141G/K176G, high efficiency site, pH 3.5, 25°C); 600 mM-1 s-1 for 4-hydroquinone (mutant K176D, high efficiency site, pH 3.5, 25°C); 600 mM-1 s-1 for 4-hydroquinone (mutant K215G, high efficiency site, pH 3.5, 25°C); 616 mM-1 s-1 for 4-hydroquinone (mutant K176G, high efficiency site, pH 3.5, 25°C); 656 mM-1 s-1 for 4-hydroquinone (wild-type, high efficiency site, pH 3.5, 25°C); 659 mM-1 s-1 for 4-hydroquinone (mutant K215Q, high efficiency site, pH 3.5, 25°C); 676 mM-1 s-1 for 2,2'-azino-bis(3-ethylbenzothiazoline-6-sulfonic acid) (mutant K176G, low efficiency site, pH 3.5, 25°C); 710 mM-1 s-1 for 2,2'-azino-bis(3-ethylbenzothiazoline-6-sulfonic acid) (mutant E140G, low efficiency site, pH 3.5, 25°C); 789 mM-1 s-1 for 4-hydroquinone (mutant E140G, high efficiency site, pH 3.5, 25°C); 800 mM-1 s-1 for 4-hydroquinone (mutant E140G/K176G, high efficiency site, pH 3.5, 25°C); 800 mM-1 s-1 for 4-hydroquinone (mutant P76G, high efficiency site, pH 3.5, 25°C); 882 mM-1 s-1 for 2,2'-azino-bis(3-ethylbenzothiazoline-6-sulfonic acid) (mutant E140G, high efficiency site, pH 3.5, 25°C); 1120 mM-1 s-1 for 2,2'-azino-bis(3-ethylbenzothiazoline-6-sulfonic acid) (mutant E140G/P141G, low efficiency site, pH 3.5, 25°C); 1600 mM-1 s-1 for 4-hydroquinone (mutant F142G, high efficiency site, pH 3.5, 25°C); 2640 mM-1 s-1 for 2,2'-azino-bis(3-ethylbenzothiazoline-6-sulfonic acid) (mutant F142G, high efficiency site, pH 3.5, 25°C)
kcat/KM: 2700 mM-1 s-1 for 2,2'-azino-bis(3-ethylbenzothiazoline-6-sulfonic acid) (wild-type, high efficiency site, pH 3.5, 25°C); 2830 mM-1 s-1 for 2,2'-azino-bis(3-ethylbenzothiazoline-6-sulfonic acid) (mutant P76G, high efficiency site, pH 3.5, 25°C); 3010 mM-1 s-1 for 2,2'-azino-bis(3-ethylbenzothiazoline-6-sulfonic acid) (mutant P141G, high efficiency site, pH 3.5, 25°C); 4090 mM-1 s-1 for 2,2'-azino-bis(3-ethylbenzothiazoline-6-sulfonic acid) (mutant E140G/W164S/K176G, low efficiency site, pH 3.5, 25°C); 5670 mM-1 s-1 for 2,2'-azino-bis(3-ethylbenzothiazoline-6-sulfonic acid) (mutant E140G/P141G/K176G, low efficiency site, pH 3.5, 25°C); 5680 mM-1 s-1 for 2,2'-azino-bis(3-ethylbenzothiazoline-6-sulfonic acid) (mutant E140G/K176G, low efficiency site, pH 3.5, 25°C)
Variants: E140G (substitution of bulky residue at the main heme access channel, kinetic analysis); E140G/K176G (variant attains catalytic efficiencies for oxidation of 2,2'-azino-bis(3-ethylbenzothiazoline-6-sulfonate) at the heme channel similar to those of the exposed tryptophan site W164); E140G/P141G (substitution of bulky residue at the main heme access channel, kinetic analysis); E140G/P141G/K176G (variant attains catalytic efficiencies for oxidation of 2,2'-azino-bis(3-ethylbenzothiazoline-6-sulfonate) at the heme channel similar to those of the exposed tryptophan site W164); E140G/W164S/K176G (variant attains catalytic efficiencies for oxidation of 2,2'-azino-bis(3-ethylbenzothiazoline-6-sulfonate) at the heme channel similar to those of the exposed tryptophan site W164); F142G (substitution of bulky residue at the main heme access channel, kinetic analysis); K176D (substitution of bulky residue at the main heme access channel, kinetic analysis); K176G (substitution of bulky residue at the main heme access channel, kinetic analysis); K215G (substitution of bulky residue at the main heme access channel, kinetic analysis); K215Q (substitution of bulky residue at the main heme access channel, kinetic analysis); P141G (substitution of bulky residue at the main heme access channel, kinetic analysis); P76G (substitution of bulky residue at the main heme access channel, kinetic analysis); W164S (loss activity. Residue is responsible for high redox potential substrate oxidation)
Crystal structure: mutants E140G, P141G, K176G, and E140G/K176G, to 1.6, 2.0, 1.5, 1.7 and 2.35 A resolution, respectively
Names used: Vpl2

Praveen, K.; Usha, K.Y.; Viswanath, B.; Reddy, B.R. Kinetic properties of manganese peroxidase from the mushroom Stereum ostrea and its ability to decolorize dyes (2012), J. Microbiol. Biotechnol., 22, 1540-1548.
Organisms: Stereum ostrea
Substrates and products: Mn2+ + H2O2 + 2,6-dimethoxyphenol -> ?; Mn2+ + H2O2 + guaiacol -> ?; Mn2+ + H2O2 + phenol red -> ?; Mn2+ + H2O2 + remazol black-5 -> ? (incubation of enzyme with dyes rose bengal, remazol brilliant violet, remazol black-5, remazol blue-19, and remazol orange-16, results in the decolorization of all the dyes tested within a range of 71-84% after 16 h incubation with the enzyme at 100 U/l); Mn2+ + H2O2 + remazol blue-19 -> ? (incubation of enzyme with dyes rose bengal, remazol brilliant violet, remazol black-5, remazol blue-19, and remazol orange-16, results in the decolorization of all the dyes tested within a range of 71-84% after 16 h incubation with the enzyme at 100 U/l); Mn2+ + H2O2 + remazol brilliant violet -> ? (incubation of enzyme with dyes rose bengal, remazol brilliant violet, remazol black-5, remazol blue-19, and remazol orange-16, results in the decolorization of all the dyes tested within a range of 71-84% after 16 h incubation with the enzyme at 100 U/l); Mn2+ + H2O2 + remazol orange-16 -> ? (incubation of enzyme with dyes rose bengal, remazol brilliant violet, remazol black-5, remazol blue-19, and remazol orange-16, results in the decolorization of all the dyes tested within a range of 71-84% after 16 h incubation with the enzyme at 100 U/l); Mn2+ + H2O2 + rose bengal -> ? (incubation of enzyme with dyes rose bengal, remazol brilliant violet, remazol black-5, remazol blue-19, and remazol orange-16, results in the decolorization of all the dyes tested within a range of 71-84% after 16 h incubation with the enzyme at 100 U/l); Mn2+ + H2O2 + veratryl alcohol -> ?
Metals and ions: Ca2+ (5 mM, 123% of initial activity); Zn2+ (5 mM, 108% of initial activity)
Inhibitors (-): Co2+ (5 mM, 80% of initial activity); Cu2+ (5 mM, 18% of initial activity); Fe2+ (5 mM, 11% of initial activity); Mg2+ (5 mM, 85% of initial activity)
KM: 0.008 mM for Phenol red (pH 4.5, 30°C)
Specific activity: 26.6 µmol/min/mg (pH 4.5, 30°C)
Source tissue: culture medium
Subunits: x * 40000, SDS-PAGE
Molecular weight: 40000 Da (x * 40000, SDS-PAGE)
pH optimum: 4.5
pH range: 4.5-6
Temperature optimum: 35 °C
Thermal stability: 35 °C (pH 4.5, stable for 1 h)

Salame, T.; Knop, D.; Levinson, D.; Mabjeesh, S.; Yarden, O.; Hadar, Y. Release of Pleurotus ostreatus versatile-peroxidase from Mn2+ repression enhances anthropogenic and natural substrate degradation (2012), PLoS ONE, 7, e52446.
Organisms: Pleurotus ostreatus
Protein: mnp4 (Q96V56)
Substrates and products: amaranth + H2O2 -> ? + H2O; Orange II + H2O2 -> ? + H2O; Reactive Black 5 + H2O2 -> ? + H2O
Function: physiological function (despite the presence of Mn2+ in the medium, a transformant overexpressing the enzyme produces mnp4 transcripts as well as versatile peroxidase activity as early as 4 days after inoculation. The level of expression is constant throughout 10 days of incubation and the activity is comparable to the typical activity in Mn2+-deficient media)
Expression: enzyme is the predominantly expressed manganese peroxidase in Mn2+-deficient media, whereas strongly repressed to approximately 1% in Mn2+-supplemented media
Names used: manganese peroxidase 4; Mnp4

Taboada-Puig, R.; Lu-Chau, T.; Moreira, M.; Feijoo, G.; Martinez, M.; Lema, J. A new strain of Bjerkandera sp. production, purification and characterization of versatile peroxidase (2011), World J. Microbiol. Biotechnol., 27, 115-122.
Organisms: Bjerkandera sp.
Substrates and products: 2 2,6-dimethoxyphenol + H2O2 -> coerulignone + 2 H2O; 2 Mn2+ + 2 H+ + H2O2 -> 2 Mn3+ + 2 H2O; enzyme is able to oxidize efficiently Mn2+ and phenolic and nonphenolic compounds in absence of this ion; veratryl alcohol + H2O2 + H+ -> veratraldehyde + H2O
KM: 0.0193 mM for H2O2 (pH 5.0, 30°C); 0.0269 mM for Mn2+ (pH 5.0, 30°C); 0.0379 mM for 2,6-dimethoxyphenol (presence of Mn2+, pH 5.0, 30°C); 0.0474 mM for 2,6-dimethoxyphenol (absence of Mn2+, pH 5.0, 30°C); 1.287 mM for veratryl alcohol (pH 5.0, 30°C)
Subunits: x * 47000, SDS-PAGE
Molecular weight: 47000 Da (x * 47000, SDS-PAGE)
pI: 3.5 (isoelectric focusing)
Names used: R1B4

Gonzalez-Perez, D.; Garcia-Ruiz, E.; Ruiz-Duenas, F.; Martinez, A.; Alcalde, M. Structural determinants of oxidative stabilization in an evolved versatile peroxidase (2014), ACS Catal., 4, 3891-3901 .
Organisms: Pleurotus eryngii
Protein: vpl2 (O94753)
Substrates and products: 2,2'-azino-bis(3-ethylbenzothiazoline-6-sulfonic acid) + H+ + H2O2 -> ?; 2,6-dimethoxyphenol + H+ + H2O2 -> ?; Mn2+ + H+ + H2O2 -> Mn3+ + H2O; Reactive Black 5 + H+ + H2O2 -> ?
KM: 0.007 mM for Reactive Black 5 (at pH 3.0 and 25°C); 0.045 mM for Mn2+ (at pH 5.0 and 25°C); 0.54 mM for 2,2'-azino-bis(3-ethylbenzothiazoline-6-sulfonic acid) (at pH 3.0 and 25°C); 32 mM for 2,6-dimethoxyphenol (at pH 3.0 and 25°C)
kcat: 11.8 s-1 for Reactive Black 5 (at pH 3.0 and 25°C); 54 s-1 for Mn2+ (at pH 5.0 and 25°C); 98 s-1 for 2,6-dimethoxyphenol (at pH 3.0 and 25°C); 220 s-1 for 2,2'-azino-bis(3-ethylbenzothiazoline-6-sulfonic acid) (at pH 3.0 and 25°C)
kcat/KM: 3.1 mM-1 s-1 for 2,6-dimethoxyphenol (at pH 3.0 and 25°C); 410 mM-1 s-1 for 2,2'-azino-bis(3-ethylbenzothiazoline-6-sulfonic acid) (at pH 3.0 and 25°C); 1190 mM-1 s-1 for Mn2+ (at pH 5.0 and 25°C); 1670 mM-1 s-1 for Reactive Black 5 (at pH 3.0 and 25°C)
Cloning: expressed in Saccharomyces cerevisiae
Names used: Vpl2 (isoform)

Mendez-Hernandez, J.E.; Eibes, G.; Arca-Ramos, A.; Lu-Chau, T.A.; Feijoo, G.; Moreira, M.T.; Lema, J.M. Continuous removal of nonylphenol by versatile peroxidase in a two-stage membrane bioreactor (2015), Appl. Biochem. Biotechnol., 175, 3038-3047 .
Organisms: Bjerkandera sp., Bjerkandera sp. R1
Substrates and products: Mn2+ + H+ + H2O2 -> Mn3+ + H2O [Bjerkandera sp., Bjerkandera sp. R1]

Knop, D.; Levinson, D.; Makovitzki, A.; Agami, A.; Lerer, E.; Mimran, A.; Yarden, O.; Hadar, Y. Limits of versatility of versatile peroxidase (2016), Appl. Environ. Microbiol., 82, 4070-4080 .
Organisms: Pleurotus ostreatus, Pleurotus ostreatus PC9
Substrates and products: Mn2+ + H+ + H2O2 -> Mn3+ + H2O [Pleurotus ostreatus, Pleurotus ostreatus PC9]; Orange II + H+ + H2O2 -> ? [Pleurotus ostreatus, Pleurotus ostreatus PC9]; Phenol Red + H+ + H2O2 -> ? [Pleurotus ostreatus, Pleurotus ostreatus PC9]; Reactive Black 5 + H+ + H2O2 -> ? [Pleurotus ostreatus, Pleurotus ostreatus PC9]
KM: 0.002 mM for H2O2 (at pH 5.0 and 25°C) [Pleurotus ostreatus]; 0.0248 mM for Reactive Black 5 (at pH 3.5 and 25°C) [Pleurotus ostreatus]; 0.0358 mM for Orange II (at pH 3.0 and 25°C) [Pleurotus ostreatus]; 0.171 mM for Mn2+ (at pH 5.0 and 25°C) [Pleurotus ostreatus]
kcat: 0.6 s-1 for H2O2 (at pH 5.0 and 25°C) [Pleurotus ostreatus]; 0.83 s-1 for Orange II (at pH 3.0 and 25°C) [Pleurotus ostreatus]; 6.2 s-1 for Mn2+ (at pH 5.0 and 25°C) [Pleurotus ostreatus]; 54 s-1 for Reactive Black 5 (at pH 3.5 and 25°C) [Pleurotus ostreatus]
kcat/KM: 15.7 mM-1 s-1 for Orange II (at pH 3.0 and 25°C) [Pleurotus ostreatus]; 80.3 mM-1 s-1 for Mn2+ (at pH 5.0 and 25°C) [Pleurotus ostreatus]; 2224.4 mM-1 s-1 for Reactive Black 5 (at pH 3.5 and 25°C) [Pleurotus ostreatus]; 5961 mM-1 s-1 for H2O2 (at pH 5.0 and 25°C) [Pleurotus ostreatus]
Specific activity: 10.86 µmol/min/mg (unpurified enzyme, with Mn2+ as substrate, at pH 5.0 and 25°C) [Pleurotus ostreatus]; 61.48 µmol/min/mg (after 5.66fold purification, with Mn2+ as substrate, at pH 5.0 and 25°C) [Pleurotus ostreatus]
Subunits: x * 48000, SDS-PAGE [Pleurotus ostreatus]
pH optimum: 3 (pH optimum for Orange II oxidation) [Pleurotus ostreatus]; 3.5 (pH optimum for Reactive Black 5 oxidation) [Pleurotus ostreatus]; 5 (pH optimum for Mn2+ oxidation) [Pleurotus ostreatus]
Thermal stability: 25-55 °C (Residual activity of roughly 100% is found after incubation at 25 to 55°C with all three substrates. Stability decreases gradually at temperatures from 60 to 70°C) [Pleurotus ostreatus]
Purification: ammonium sulfate precipitation, HiTrap Q column chromatography, and Mono Q column chromatography [Pleurotus ostreatus]
Names used: VP1 [Pleurotus ostreatus]

Taboada-Puig, R.; Lu-Chau, T.A.; Eibes, G.; Feijoo, G.; Moreira, M.T.; Lema, J.M. Continuous removal of endocrine disruptors by versatile peroxidase using a two-stage system (2015), Biotechnol. Prog., 31, 908-916 .
Organisms: Bjerkandera adusta, Bjerkandera adusta ATCC 90940
Natural substrates and products: Mn2+ + H+ + H2O2 -> Mn3+ + H2O [Bjerkandera adusta, Bjerkandera adusta ATCC 90940]

Ravichandran, A.; Sridhar, M. Insights into the mechanism of lignocellulose degradation by versatile peroxidases (2017), Curr. Sci., 113, 35-42 .
Organisms: Bjerkandera adusta, Bjerkandera fumosa, Pleurotus eryngii, Pleurotus ostreatus
Natural substrates and products: Mn2+ + H+ + H2O2 -> Mn3+ + H2O [Pleurotus ostreatus, Bjerkandera adusta, Pleurotus eryngii, Bjerkandera fumosa]
Substrates and products: 2,2'-azino-bis(3-ethylbenzothiazoline-6-sulfonic acid) + H+ + H2O2 -> ? [Pleurotus ostreatus, Bjerkandera adusta, Pleurotus eryngii, Bjerkandera fumosa]; 2,6-dimethoxyphenol + H+ + H2O2 -> ? [Pleurotus ostreatus, Bjerkandera adusta, Pleurotus eryngii, Bjerkandera fumosa]; Reactive Black 5 + H+ + H2O2 -> ? [Pleurotus ostreatus, Bjerkandera adusta, Pleurotus eryngii, Bjerkandera fumosa]
Cofactors: heme [Pleurotus ostreatus, Bjerkandera adusta, Pleurotus eryngii, Bjerkandera fumosa]
Post-translational modification: glycoprotein [Pleurotus ostreatus, Bjerkandera adusta, Pleurotus eryngii, Bjerkandera fumosa]
pH optimum: 3 (pH optimum for oxidation of aromatic compounds) [Pleurotus ostreatus, Bjerkandera adusta, Pleurotus eryngii, Bjerkandera fumosa]; 5 (pH optimum for oxidation of Mn2+) [Pleurotus ostreatus, Bjerkandera adusta, Pleurotus eryngii, Bjerkandera fumosa]
Application: industry (the enzyme can be used in the treatment of industrial dye effluents. Paper pulp industries presently employ these ligninolytic enzymes for their pulp bleaching applications) [Pleurotus ostreatus, Bjerkandera adusta, Pleurotus eryngii, Bjerkandera fumosa]